Automatic matches of the figure's words to Homo sapiens gene names (unchecked): MPL, S100A4, TLR2, TLR4, MYD88, JAK1, STAT3, ARG1, S100A8

Caption: Suppressive activity of MDSCs induced by the TLR2 and TLR4 signaling pathways. The NF-κB pathway activated by TLR2/4 induces the expression of inflammatory factors (IL-6 and TNF-α). In turn, IL-6 and TNF-α activate the STAT3 signaling pathway and the NF-κB signaling pathway. Notably, STAT3 regulates the expression of the inflammatory factors, S100A8 and S100A9, which act as TLR4 ligands to activate the NF-κB pathway, resulting in upregulation of IL-6 and TNF-α expression, and they form a loop that enhances the expansion and activation of MDSCs. In addition, TLR2/JUK signals induce an M1-like macrophage phenotype and decrease the immunosuppressive activity of MDSCs, whereas transcription factors for the differentiation to M1 macrophages or decreasing frequency on MDSC are unclear. TLR, Toll-like receptor; BLP, bacterial lipoprotein; sCRT/39-272, Recombinant CRT fragment 39–272; PAUF, protein pancreatic adenocarcinoma upregulated factor; SAA3, serum amyloid A3; TRF2, telomeric repeat-binding factor 2; EV, extracellular vesicles; Hsp, heat shock protein; MPL, monophosphoryl Lipid A; BCG, bacillus Calmette-Guerin; Pam2, Pam2CSK4; TNFα, tumor necrosis factor-α; IL-6, interleukin-6; IFNγ, interferon-γ; MyD88, myeloid differentiation primary response 88; TRAF, TNF receptor associated factor; ERK, extracellular regulated protein kinases; JNK, c-Jun kinase; JAK, Janus kinase; NF-κB, nuclear factor kappa-B; AP-1, activator protein-1; ROS, reactive oxygen species; iNOS, inducible nitric oxide synthase; Arg1, arginase 1; BCl-XL, B-cell lymphoma XL.
Paper: Dual roles of myeloid-derived suppressor cells induced by Toll-like receptor signaling in cancer. Hongyue Zhou, et al. Oncol Lett. 2021 Feb;21(2):149. PMC7798029, Figure 1
Pathway figure: Suppressive activity of MDSCs induced by the TLR2 and TLR4 signaling pathways
